CRBN: innate immunity interactions
Curated in InnateDB. Organism: Homo sapiens.

- CUL4A physically associates with CRBN (physical association). anti tag coimmunoprecipitation, epithelial cell, embryonic kidney cell line, PMID 21145461